Automatic matches of the figure's words to Homo sapiens gene names (unchecked): PSPH, PHGDH, PSAT1, ADH1C
Automatic matches of the figure's words to Mus musculus gene names (unchecked): Psph, Phgdh, Psat1

Caption: ADH1C is a member of alcohol dehydrogenase system. Overexpression of ADH1C significantly reduced expression of PHGDH or PSAT1 mRNA and protein in CRC cell lines. Overexpression of ADH1C also reduced serine level in CRC cell lines. Knockdown of PHGDH or PSAT1 expression reduced serine level in CRC cell lines. Serine serves as precursor for cellular glycine and one-carbon metabolism, which was associated with functional roles of cancer cells. Overexpression of ADH1C inhibited proliferation, migration and invasion, colony formation of CRC cells by reducing expression of PHGDH or PSAT1, then serine level in CRC cells, which can be reversed by adding exogenous serine into culture medium. All in all, ADH1C inhibits progression of CRC by PHGDH or PSAT1/Serine metabolic pathway
Paper: ADH1C inhibits progression of colorectal cancer through the ADH1C/PHGDH /PSAT1/serine metabolic pathway. Sha Li, et al. Acta Pharmacol Sin. 2022 Oct;43(10):2709-2722. PMC9525271, F8
Pathway figure: ADH1C inhibits progression of CRC by ADH1C/PSAT1/ serine metabolic pathway
